EC 4.1.1.109: phenylacetaldehyde synthase

Reaction catalysed:
- L-phenylalanine + O2 + H2O + H(+) = 2-phenylacetaldehyde + H2O2 + NH4(+) + CO2
Comments:
- The enzyme, isolated from the the plants Petunia hybrida and a Rosa hybrid, catalyzes the production of phenylacetaldehyde directly from L-phenylalanine.
- The enzyme is specific for L-phenylalanine and does not accept other aromatic amino acids as substrates.
Class: Lyases (EC 4.-.-.-) > Carbon-carbon lyases (EC 4.1.-.-) > Carboxy-lyases (EC 4.1.1.-)
Rhea reactions: L-phenylalanine + O2 + H2O + H(+) = 2-phenylacetaldehyde + H2O2 + NH4(+) + CO2 (RHEA:55532)
Cofactors recorded on its proteins: pyridoxal 5'-phosphate (3)

Swiss-Prot proteins (3 in 3 organisms):
- Arabidopsis thaliana (Mouse-ear cress): ELI5 (Q8RY79)
- Petunia hybrida (Petunia): PAAS (Q0ZQX0)
- Rosa hybrid cultivar: PAAS (Q0ZS27)
